Relations of Homo sapiens HMGCS2 in Recon X, through Pathway Commons
The pairs below are inferred automatically from reactions and complexes. Any citations are for those, not for the pair itself.

HMGCS2 catalyses a step that follows the step catalysed by AACS [PMID 1358203, 7893153, 10843999, 12623130]; ACAA2 [PMID 7649996, 7775433, 7893153, 7923814, 9469587, 9568246 and 10 more]; ACADM [PMID 2565344, 3035565, 7893153, 9819701, 20195903, 20490924]; ACADS [PMID 2565344, 3035565, 7893153, 20195903, 20490924]; ACADVL [PMID 7893153, 20195903, 20490924]; ACAT1 [PMID 676035, 3709573, 5725512, 7893153, 11479731, 17371050]; ACAT2 [PMID 1358203, 7893153, 15733928]; ACLY [PMID 1358203, 2295639, 7893153, 22718913]; ACOT12 [PMID 238571, 1358203, 2901103, 10843999, 14086739]; ACSS1 [PMID 4326157, 7893153, 11150295, 11479731, 16788062, 17762044]; ACSS2 [PMID 1358203, 7893153, 10843999, 12623130]; ADH1A [PMID 7893153]; ADH1B [PMID 7893153]; ADH1C [PMID 7893153]; ADH4 [PMID 7893153]; ADH5 [PMID 7893153]; ADH6 [PMID 7893153]; ADH7 [PMID 7893153]; ALDH6A1 [PMID 1527093, 6418146, 7893153, 10947204]; AOC1 [PMID 1643670, 2051998, 3111885, 8343533, 8920635, 9119395 and 12 more]; AOC2 [PMID 1643670, 4156831, 8255365, 8343533, 8920635, 9653080 and 10 more]; AOC3 [PMID 1643670, 2051998, 3111885, 4156831, 7040832, 8255365 and 21 more]; AOX1 [PMID 1643670, 6380540, 8343533, 11306106, 16087479, 16756494 and 1 more]; CHAT [PMID 1358203, 10861222]; CRAT [PMID 3759988, 7893153].
HMGCS2 catalyses a step that follows the step catalysed by DHFR [PMID 1643670, 8343533, 11569919, 16087479, 16143537, 16756494 and 1 more]; DLD [PMID 3174635, 7893153, 9045657, 11479731, 12372595, 16049940 and 1 more]; DUOX1 [PMID 1643670, 8343533, 15677770, 15972824, 16087479, 16756494 and 1 more]; DUOX2 [PMID 1643670, 8343533, 15677770, 15972824, 16087479, 16756494 and 1 more]; ECHS1 [PMID 7893153, 20195903, 20490924]; ENPP1 [PMID 1121274, 1679347, 3194209, 6378901, 7893153, 8241273]; FASN [PMID 1358203, 11756679, 15507492]; GCAT [PMID 3536927, 7893153, 10712613, 11479731]; GDA [PMID 1643670, 8343533, 10075721, 16087479, 16756494, 18600557]; GMPS [PMID 4073493, 7893153]; GPX2 [PMID 1643670, 8343533, 15802613, 16087479, 16756494, 17015272 and 2 more]; GPX4 [PMID 1643670, 8343533, 15802613, 16087479, 16756494, 17015272 and 2 more]; HADH [PMID 7893153, 8687463, 10231530, 11479731, 17143551, 17143552 and 2 more]; HADHB [PMID 1550553, 7649996, 7775433, 7893153, 7923814, 9469587 and 13 more]; HMGCL [PMID 7893153, 8027038, 8440722, 11129331, 11479731]; HSD17B10 [PMID 7893153, 17143551, 17143552]; MAOA [PMID 1643670, 4156831, 8255365, 8343533, 8920635, 9653080 and 10 more]; MAOB [PMID 1643670, 4156831, 8255365, 8343533, 8920635, 9653080 and 10 more]; MLYCD [PMID 1358203, 7893153, 10455107, 12123667, 12955715]; NAGS [PMID 7126172, 7893153, 8898873, 12459178, 12594532]; OXCT1 [PMID 6016620, 7893153, 8751852, 10964512, 11479731, 11756565]; OXCT2 [PMID 7893153, 8751852, 10964512, 11479731, 11756565]; PANK1 [PMID 1121274, 1679347, 3194209, 6378901, 7893153, 8241273]; PANK2 [PMID 1121274, 1679347, 3194209, 6378901, 7893153, 8241273]; PANK3 [PMID 1121274, 1679347, 3194209, 6378901, 7893153, 8241273].
HMGCS2 catalyses a step that follows the step catalysed by PANK4 [PMID 1121274, 1679347, 3194209, 6378901, 7893153, 8241273]; PDHA1 [PMID 3174635, 7893153, 9045657, 11479731, 12372595, 16049940 and 1 more]; PDHA2 [PMID 3174635, 7893153, 9045657, 11479731, 12372595, 16049940 and 1 more]; PDHB [PMID 3174635, 7893153, 9045657, 11479731, 12372595, 16049940 and 1 more]; PDHX [PMID 3174635, 7893153, 9045657, 11479731, 12372595, 16049940 and 1 more]; PNP [PMID 1643670, 6087295, 8343533, 9305963, 16087479, 16756494 and 1 more]; PNPO [PMID 1643670, 6380540, 8343533, 15182361, 16087479, 16756494 and 1 more]; PRDX6 [PMID 1643670, 8343533, 9164836, 9665099, 10600166, 10753880 and 4 more]; SLC33A1 [PMID 1358203, 12739170]; SOD1 [PMID 1332049, 1643670, 3889846, 8343533, 16087479, 16756494 and 1 more].
HMGCS2 catalyses a step that precedes the step catalysed by AACS [PMID 1358203, 7893153, 10843999, 12623130]; ABTB2 [PMID 1643670, 1657986, 8343533, 12054464, 16087479, 16756494 and 1 more]; ACAA2 [PMID 7649996, 7775433, 7893153, 7923814, 9469587, 9568246 and 10 more]; ACADM [PMID 2565344, 3035565, 7893153, 9819701, 20195903, 20490924]; ACADS [PMID 2565344, 3035565, 7893153, 20195903, 20490924]; ACADVL [PMID 7893153, 20195903, 20490924]; ACAT1 [PMID 676035, 3709573, 5725512, 7893153, 11479731, 17371050]; ACAT2 [PMID 1358203, 7893153, 15733928]; ACLY [PMID 1358203, 2295639, 7893153, 22718913]; ACOT12 [PMID 238571, 1358203, 2901103, 10843999, 14086739]; ACOT2 [PMID 7893153, 9153233, 10092594, 10578051, 10817395, 10944470 and 5 more]; ACOT6 [PMID 1358203, 9153233, 10092594, 10578051, 10817395, 10944470 and 5 more]; ACOT7 [PMID 7893153, 9153233, 10092594, 10578051, 10817395, 10944470 and 5 more]; ACP2 [PMID 1358203, 3741411, 6884990, 10884298, 12239217, 12543708 and 1 more]; ACP3 [PMID 1358203, 3741411, 6884990, 10884298, 12239217, 12543708 and 1 more]; ACP5 [PMID 1358203, 3741411, 6884990, 10884298, 12239217, 12543708 and 1 more]; ACP6 [PMID 1358203, 3741411, 6884990, 10884298, 12239217, 12543708 and 1 more]; ACSBG2 [PMID 1358203, 7893153, 16868315, 17762044]; ACSL1 [PMID 1358203, 1531127, 7893153, 9784915, 10479480, 10548543 and 3 more]; ACSL3 [PMID 1358203, 1531127, 7893153, 9784915, 10479480, 10675551 and 2 more]; ACSL4 [PMID 1358203, 7893153, 9784915, 10479480, 10675551, 11707336 and 1 more]; ACSL5 [PMID 1358203, 1531127, 7893153, 9784915, 10479480, 10675551 and 1 more]; ACSM1 [PMID 3297476, 7893153, 10434065, 11470804, 11479731, 12616642]; ACSS1 [PMID 4326157, 7893153, 11150295, 11479731, 16788062, 17762044]; ACSS2 [PMID 1358203, 7893153, 10843999, 12623130].
HMGCS2 catalyses a step that precedes the step catalysed by ADH1A [PMID 7893153]; ADH1B [PMID 7893153]; ADH1C [PMID 7893153]; ADH4 [PMID 7893153]; ADH5 [PMID 7893153]; ADH6 [PMID 7893153]; ADH7 [PMID 7893153]; ALDH1A3 [PMID 1358203, 6884990, 12810727]; ALDH3A1 [PMID 1358203, 6884990, 7893153, 12810727]; ALDH3B1 [PMID 1358203, 6884990, 7893153, 12810727]; ALDH3B2 [PMID 1358203, 6884990, 7893153, 12810727]; ALDH6A1 [PMID 1527093, 6418146, 7893153, 10947204, 11479731]; ALPG [PMID 1358203, 3741411, 6884990, 10884298, 12239217, 12543708 and 1 more]; ALPI [PMID 1358203, 3741411, 6884990, 10884298, 12239217, 12543708 and 1 more]; ALPL [PMID 1358203, 3741411, 6884990, 10884298, 12239217, 12543708 and 1 more]; ALPP [PMID 1358203, 3741411, 6884990, 10884298, 12239217, 12543708 and 1 more]; AUH [PMID 3082934, 7893153, 12434311]; BAAT [PMID 1358203, 9153233, 10092594, 10578051, 10817395, 10884298 and 7 more]; BCKDHA [PMID 1429740, 2188967, 2365818, 2914958, 3718468, 7893153 and 6 more]; BCKDHB [PMID 1429740, 2188967, 2365818, 2699399, 2914958, 3718468 and 8 more]; CAT [PMID 1643670, 1657986, 8343533, 12054464, 16087479, 16756494 and 1 more]; CHAT [PMID 1358203, 10861222]; CPT1A [PMID 44, 1358203, 3955080, 7551818, 7893153, 7977144 and 31 more]; CPT1B [PMID 44, 1358203, 3955080, 7551818, 7893153, 7977144 and 31 more]; CPT1C [PMID 44, 1358203, 3955080, 7551818, 7893153, 7977144 and 30 more].
HMGCS2 catalyses a step that precedes the step catalysed by CPT2 [PMID 44, 1358203, 1528846, 1988962, 3955080, 7551818 and 35 more]; CRAT [PMID 3759988, 7893153, 11257506]; DBT [PMID 1429740, 2188967, 2365818, 2914958, 3718468, 7893153 and 6 more]; DHFR [PMID 1643670, 8343533, 11569919, 16087479, 16143537, 16756494 and 1 more]; DLD [PMID 1429740, 1542694, 2188967, 2365818, 2914958, 3174635 and 17 more]; DLST [PMID 1542694, 2188967, 7893153, 8076640, 9727038, 11479731 and 4 more]; ECHS1 [PMID 7893153, 20195903, 20490924]; ENPP1 [PMID 1121274, 1358203, 1679347, 3194209, 3741411, 6378901 and 7 more]; ENTPD1 [PMID 7592562, 7893153]; ENTPD3 [PMID 7592562, 7893153]; ENTPD8 [PMID 7592562, 7893153]; EPX [PMID 1643670, 8343533, 10464338, 16087479, 16756494, 18600557]; FASN [PMID 1358203, 11756679, 15507492]; GCAT [PMID 3536927, 7893153, 10712613, 11479731]; GLYAT [PMID 657530, 3707752, 7893153, 10079066, 10903396, 11406611]; GLYCTK [PMID 1358203, 4561013, 12815048]; GMPS [PMID 4073493, 7893153]; GPD2 [PMID 1358203, 1924964, 2009071, 2884217, 7341659, 10843999]; GPX2 [PMID 1643670, 8343533, 15802613, 16087479, 16756494, 17015272 and 2 more]; GPX4 [PMID 1643670, 8343533, 15802613, 16087479, 16756494, 17015272 and 2 more]; HADH [PMID 7893153, 20195903, 20490924]; HADHB [PMID 1550553, 7639525, 7649996, 7775433, 7893153, 7923814 and 12 more]; HMGCL [PMID 7893153, 8027038, 8440722, 11129331, 11479731]; HMGCR [PMID 1358203, 6833883, 7893153, 10698924, 17015489, 18216769]; IDH1 [PMID 1358203, 1735445, 1988962, 2355017, 6361812, 7892212].
HMGCS2 catalyses a step that precedes the step catalysed by IDH2 [PMID 1358203, 1735445, 1988962, 2355017, 6361812, 7892212]; LEFTY1 [PMID 438652, 1358203, 6173037, 10749848, 10884298, 15026425]; MCAT [PMID 7893153, 12882974]; MCCC1 [PMID 7059658, 7893153]; MCCC2 [PMID 7059658, 7893153]; NAGS [PMID 7126172, 7893153, 8898873, 12459178, 12594532]; NUDT12 [PMID 1358203, 3741411, 6884990, 10884298, 12239217, 12543708 and 1 more]; OGDH [PMID 1542694, 7893153, 8076640, 11479731, 30929736, 33684457]; PANK1 [PMID 1121274, 1679347, 3194209, 6378901, 7893153, 8241273]; PANK2 [PMID 1121274, 1679347, 3194209, 6378901, 7893153, 8241273]; PANK3 [PMID 1121274, 1679347, 3194209, 6378901, 7893153, 8241273]; PANK4 [PMID 1121274, 1679347, 3194209, 6378901, 7893153, 8241273]; PDHA1 [PMID 3174635, 7893153, 9045657, 11479731, 12372595, 16049940 and 1 more]; PDHA2 [PMID 3174635, 7893153, 9045657, 11479731, 12372595, 16049940 and 1 more]; PDHB [PMID 3174635, 7893153, 9045657, 11479731, 12372595, 16049940 and 1 more]; PDHX [PMID 1542694, 3174635, 7893153, 9045657, 11479731, 12372595 and 2 more]; PNP [PMID 1643670, 6087295, 8343533, 9305963, 16087479, 16756494 and 1 more]; PNPO [PMID 1643670, 6380540, 8343533, 15182361, 16087479, 16756494 and 1 more]; PRDX6 [PMID 1643670, 8343533, 9164836, 9665099, 10600166, 10753880 and 4 more]; PYCR1 [PMID 438652, 1358203, 6173037, 10749848, 10884298, 15026425]; PYCR2 [PMID 438652, 1358203, 6173037, 10749848, 10884298, 15026425]; PYCR3 [PMID 438652, 1358203, 6173037, 10749848, 10884298, 15026425]; SCD [PMID 7893153, 8076640, 9620315]; SCD5 [PMID 7893153, 8076640, 9620315]; SCP2 [PMID 7893153, 10706581].
HMGCS2 catalyses a step that precedes the step catalysed by SLC25A16 [PMID 1358203, 7893153, 14598172]; SLC27A2 [PMID 1358203, 7893153, 10198260, 11591435, 16357361, 16868315 and 3 more]; SLC27A3 [PMID 1358203, 11479731, 15469937, 16357361, 16868315, 17495600 and 2 more]; SLC27A4 [PMID 9, 2009, 1358203, 7893153, 10518211, 12856180 and 6 more]; SLC27A5 [PMID 1358203, 7893153, 16357361, 16868315, 17495600, 17901542]; SLC27A6 [PMID 1358203, 16357361, 16868315, 17495600, 17901542]; SPR [PMID 1735445, 1988962, 2355017, 6361812, 7892212, 7893153]; SUCLA2 [PMID 7893153, 9765291, 13783048]; SUCLG1 [PMID 7893153, 9765291, 13783048]; SUCLG2 [PMID 7893153, 9765291, 13783048].
HMGCS2 controls consumption of 7,9-dihydro-1H-purine-2,6,8(3H)-trione [PMID 1643670, 8343533, 16087479, 16756494, 18600557]; 9H-xanthine [PMID 1643670, 8343533, 16087479, 16756494, 18600557]; acetoacetyl-CoA(4-) [PMID 1358203, 7893153, 11479731]; acetyl-CoA(4-) [PMID 1358203, 7893153, 11479731]; hydrogen peroxide [PMID 1643670, 8343533, 16087479, 16756494, 18600557].
HMGCS2 controls production of (3S)-3-hydroxy-3-methylglutaryl-CoA [PMID 1358203, 7893153, 11479731]; 7,9-dihydro-1H-purine-2,6,8(3H)-trione [PMID 1643670, 8343533, 16087479, 16756494, 18600557]; 9H-xanthine [PMID 1643670, 8343533, 16087479, 16756494, 18600557]; coenzyme A(4-) [PMID 1358203, 7893153, 11479731]; hydrogen peroxide [PMID 1643670, 8343533, 16087479, 16756494, 18600557].